A compound

## Properties
  Formula: C21H26N2OS2
  Exact mass: 386.1487
  Mol weight: 386.58

The compound described above: Mesoridazine
KEGG compound C07143

## Comment
  Same as: D02671

## Cross-references
  CAS: 5588-33-0
  PubChem: 9352
  ChEBI: 6780
  NIKKAJI: J8.016K
